ERO1B (Homo sapiens): relations recorded in HumanCyc
The pairs below are inferred automatically from reactions and complexes. Any citations are for those, not for the pair itself.

ERO1B catalyses a step that precedes the step catalysed by CAT [PMID 10666617, 11707280, 12872997]; EPX [PMID 11707280]; GPX1 [PMID 5549561, 8204670, 11707280]; GPX2 [PMID 8428933, 11707280]; GPX3 [PMID 3619451, 3668526, 11707280]; GPX5 [PMID 11707280]; GPX6 [PMID 11707280]; GPX7 [PMID 11707280, 11707400, 16407158, 20308425, 21091435, 21145486 and 4 more]; GPX8 [PMID 11707280, 11707400, 16407158, 20308425, 21091435, 21145486 and 3 more]; LPO [PMID 11707280]; PRDX1 [PMID 11707280]; PRDX2 [PMID 11707280]; PXDN [PMID 11707280]; PXDNL [PMID 11707280]; TPO [PMID 11707280].
ERO1B controls consumption of R'C(R)SH [PMID 11707280].
ERO1B controls production of R'C(R)S-S(R)CR' [PMID 11707280]; hydrogen peroxide [PMID 11707280, 11707400, 16407158, 20308425, 21091435, 21145486 and 1 more].